MNXR176187: N-debenzoyl-(3'-RS)-2'-deoxytaxol hydroxylase

Reaction: N-debenzoyl-(3'-RS)-2'-deoxytaxol (MNXM3066) + H2O (WATER) = 3'-N-debenzoyltaxol (MNXM3067)
Not balanced or not checked.
Compounds:
- N-debenzoyl-(3'-RS)-2'-deoxytaxol (MNXM3066; metacycM:CPD-12845), C40H48NO12, charge 1, SMILES CC(=O)O[C@H]1C(=O)[C@@]2(C)[C@H]([C@H](OC(=O)C3=CC=CC=C3)[C@]3(O)C[C@H](OC(=O)C[C@@H]([NH3+])C4=CC=CC=C4)C(C)=C1C3(C)C)[C@]1(OC(C)=O)CO[C@@H]1C[C@@H]2O
- H2O (WATER; mnx:WATER), H2O, charge 0, SMILES [H]O[H]
- 3'-N-debenzoyltaxol (MNXM3067; chebi:63863), C40H48NO13, charge 1, SMILES CC(=O)O[C@H]1C(=O)[C@@]2(C)[C@H]([C@H](OC(=O)C3=CC=CC=C3)[C@]3(O)C[C@H](OC(=O)[C@H](O)[C@@H]([NH3+])C4=CC=CC=C4)C(C)=C1C3(C)C)[C@]1(OC(C)=O)CO[C@@H]1C[C@@H]2O

The same reaction in each source database:
- ModelSEED rxn22191 (N-debenzoyl-(3'-RS)-2'-deoxytaxol hydroxylase; RXN-11851.c): H2O + N-debenzoyl-(3'-RS)-2'-deoxytaxol = 2 H+ + 3'-N-Debenzoyltaxol
